Dele1 (MGI:MGI:1914089)
Organism: Mus musculus
Type: Gene Ontology causal activity model

Other statements:
- Dele1 (located in mitochondrion) [high throughput direct assay: PMID 18614015]